Organism: Mus musculus
Source: miRTarBase
Content: experimentally tested microRNA to target interactions; genes are those of the organism named

Weak evidence from HITS-CLIP, PMID 21258322 (7):
- Anapc16 (anaphase promoting complex subunit 16)
- Csrnp2 (cysteine-serine-rich nuclear protein 2)
- Daam1 (dishevelled associated activator of morphogenesis 1)
- Glrx2 (glutaredoxin 2)
- Nucleolin (nucleolin multifunctional protein)
- Ube2n (ubiquitin-conjugating enzyme E2N)
- Xpo1 (exportin 1)

Weak evidence from HITS-CLIP, PMID 23142080 (1):
Sec24a

Weak evidence from HITS-CLIP, PMID 25083871 (5):
Arid3a, Klhl21, Nln, Prl5a1, Rdh13

Weak evidence from HITS-CLIP, PMID 26203562 (1):
Map7d1

microRNA: mmu-miR-3060-3p
